Pathway: heme O biosynthesis
Organism: Pseudomonas putida (strain W619)

Class: Porphyrin-containing compound metabolism

Sub-pathway: heme O from protoheme
Step 1 of 1: Protoheme IX farnesyltransferase 1, gene cyoE1 (PputW619_0130), UniProt B1J467, EC 2.5.1.141
  heme b + (2E,6E)-farnesyl diphosphate + H2O = Fe(II)-heme o + diphosphate [RHEA:28070]
  Location: Cell inner membrane; Multi-pass membrane protein
  Evidence for the pathway: by sequence model
Step 1 of 1: Protoheme IX farnesyltransferase 2, gene cyoE2 (PputW619_4372), UniProt B1JDU9, EC 2.5.1.141
  heme b + (2E,6E)-farnesyl diphosphate + H2O = Fe(II)-heme o + diphosphate [RHEA:28070]
  Location: Cell inner membrane; Multi-pass membrane protein
  Evidence for the pathway: by sequence model
